A KEGG ortholog group

Pathways
- cAMP signaling pathway (map04024)
- Neuroactive ligand-receptor interaction (map04080)
- Hormone signaling (map04081)
- map04900 (map04900)
- Growth hormone synthesis, secretion and action (map04935)

Functional classification
- KEGG Orthology (KO) > Brite Hierarchies > Protein families: signaling and cellular processes > G protein-coupled receptors
- G protein-coupled receptors > Rhodopsin family > Peptide > Somatostatin

This ortholog is somatostatin receptor 5.
KEGG ortholog K04221
Symbol: SSTR5

Genes in model organisms
- Homo sapiens (human): SSTR5
- Mus musculus (house mouse): Sstr5
- Rattus norvegicus (rat): Sstr5
- Danio rerio (zebrafish): 110439889, sstr5

Cross-references
- GO: 0004994

References
- Yamada Y et al. Cloning, functional expression and pharmacological characterization of a fourth (hSSTR4) and a fifth (hSSTR5) human somatostatin receptor subtype. Biochem Biophys Res Commun 195:844-52 (1993) PMID:8373420
